PKN3 (Homo sapiens): relations recorded in PhosphoSitePlus

PKN3 controls phosphorylation of CLIP1 [PMID 21749319, 23186163, 23749302, 24451569, 24670416, 24719451 and 1 more]; EGFR [PMID 1556153, 1860884, 2984676, 2987962, 3379075, 6090944 and 14 more].